Complex: CHL2-BMP2-TSG complex
Species: Homo sapiens
Database: CORUM
Functions: ossification; cell surface receptor protein serine/threonine kinase signaling pathway; osteoclast differentiation
Purification: molecular sieving
Reference: PMID 17483092

Subunits (3):
- BMP2 (bone morphogenetic protein 2): Bone morphogenetic protein 2
- CHRDL2 (chordin like 2): Chordin-like protein 2
- TWSG1 (twisted gastrulation BMP signaling modulator 1): Twisted gastrulation protein homolog 1
